YdcR regulon
Bordetella bronchiseptica RB50, RegPrecise 3

Regulator family: GntR/MocR
Regulator locus tag: BB1241
Regulog: YdcR - Alcaligenaceae
Regulator type: Transcription factor
Size: 6 genes in 2 operons
Method: comparative genomics reconstruction; positions are relative to the first gene's start codon

Regulated operons:
Operon COG2863-COG3258
  Site: ATCTGCTATGGTCTC-(9)-ATCTGCGCCTGTCCC at -123 (score 8.1)
  COG2863 (BB4510): Probable cytochrome c2
  COG3258 (BB4509): Putative diheme cytochrome c-553
Operon cydA-cydB-PF10617-BB1241
  Sites: CCCTGCTGCTGTTCG-(9)-ATCTGATCGTGTTCG at -162 (score 6.7); AACTGATATGCTTTT-(15)-ATCTGTACTGATTTC at -129 (score 7.6); ATATGCTTTTTTTAC-(10)-ATCTGTACTGATTTC at -124 (score 7)
  cydA (BB1238): putative Cytochrome bd2, subunit I
  cydB (BB1239): putative Cytochrome bd2, subunit II
  PF10617 (BB1240): cytochrome associated protein
  BB1241: Transcriptional regulator, GntR family domain
